Cellulose acetate (NF)
KEGG drug D03435

Efficacy:
Pharmaceutic aid (coating agent), Polymer membrane (insoluble)

Cross-references:
CAS: 9004-35-7
PubChem: 17397575
ChEBI: 145232
NIKKAJI: J335.601I
» Japanese version   » Back
